Ortholog: glucose-1-phosphate phosphodismutase
KEGG ortholog K05344
EC: 2.7.1.41

Pathways:
* Glycolysis / Gluconeogenesis
* Starch and sucrose metabolism

Functional classification:
* Enzymes > 2. Transferases > 2.7  Transferring phosphorus-containing groups > 2.7.1  Phosphotransferases with an alcohol group as acceptor > 2.7.1.41  glucose-1-phosphate phosphodismutase

Cross-references:
* GO:
